Malonyl-CoA biosynthesis in Limosilactobacillus reuteri (strain DSM 20016) (Lactobacillus reuteri)

Class: Lipid metabolism

Sub-pathway: malonyl-CoA from acetyl-CoA
Step 1 of 1: Acetyl-coenzyme A carboxylase carboxyl transferase subunit beta, gene accD (Lreu_0983), UniProt A5VK70, EC 2.1.3.15
  N(6)-carboxybiotinyl-L-lysyl-[protein] + acetyl-CoA = N(6)-biotinyl-L-lysyl-[protein] + malonyl-CoA [RHEA:54728]
  Cofactors: Zn(2+)
  Location: Cytoplasm
  Function: Component of the acetyl coenzyme A carboxylase (ACC) complex. Biotin carboxylase (BC) catalyzes the carboxylation of biotin on its carrier protein (BCCP) and then the CO(2) group is transferred by the transcarboxylase to acetyl-CoA to form malonyl-CoA.
  Evidence for the pathway: by sequence model
